*Methionine Metabolism in Trypanosoma cruzi Dm28c
Subsystem of iIS312_Epimastigote, a genome-scale metabolic model of Trypanosoma cruzi Dm28c. It holds 4 reactions and 6 genes.

reaction | equation | compartment | EC | gene rule | PMID
1 2 dihydroxy 3 keto 5 methylthiopentene dioxygenase  2 keto 4 methylthiobutyrate | 1 2 dihydroxy 3 keto 5 methylthiopentene + O2 → 2-keto-4-methylthiobutyrate + Formate | cytosol | - | TCDM_02425 or TCDM_08011 | -
Adenosylhomocysteinase | S-Adenosyl-L-homocysteine + H2O ⇌ Adenosine + L-Homocysteine | cytosol | 3.3.1.1 | TCDM_07587 | -
Methionine adenosyltransferase | ATP C10H12N5O13P3 + H2O + L-Methionine → S-Adenosyl-L-methionine + Phosphate + Diphosphate | cytosol | 2.5.1.6 | TCDM_02068 | -
Adenosylmethionine decarboxylase | S-Adenosyl-L-methionine + H+ → S-Adenosylmethioninamine + CO2 | cytosol | 4.1.1.50 | TCDM_02113 or TCDM_02116 | -